2-nitrobenzoate degradation II

Source: MetaCyc pathway diagram

Processes:
1. 2 NADPH + 2 H+ + 2-nitrobenzoate => 2 NADP+ + H2O + 2-hydroxylaminobenzoate
   catalysed by: NbaA (needs or is activated by Mn2+, FMN, Fe2+); 2-nitrobenzoate nitroreductase
2. 2-hydroxylaminobenzoate + H+ + NAD(P)H => H2O + NAD(P)+ + anthranilate
   catalysed by: 2-hydroxylaminobenzoate reductase
3. O2 + anthranilate + 3 H+ + NAD(P)H => NAD(P)+ + CO2 + catechol + ammonium
   catalysed by: anthranilate dioxygenase (AntB, AntA, AntC); anthranilate dioxygenase; anthranilate dioxygenase (anthranilate dioxygenase reductase component, anthranilate dioxygenase ferredoxin component, anthranilate dioxygenase oxygenase component large subunit, anthranilate dioxygenase oxygenase componentsmall subunit)

Identifier: PWY-5648
